Pathway figure: Supramolecular co-assembly of self-adjuvanting nanofibrious peptide hydrogel enhances cancer vaccination by activating MyD88-dependent NFKB signaling pathway without inflammation
Paper: Supramolecular co-assembly of self-adjuvanting nanofibrious peptide hydrogel enhances cancer vaccination by activating MyD88-dependent NF-κB signaling pathway without inflammation. Qi Su, et al. Bioact Mater. 2021 Nov;6(11):3924-3934. PMC8080410, S1
Possible Homo sapiens genes, matched automatically to the figure's text: IKBKG, IKBKB, RELA, SYT1, GORASP1, WNK1, CD40, ARHGEF7, ASCC1, H3P40, NFKB1, MYD88, TLR1, TLR2, TLR3, TLR4, TLR5, TLR6, TLR7, TLR8, TLR9, TLR10, CD8A, CD8B, CD4

Caption: The formation of co-assembled, self-adjuvanting peptide hydrogel vaccine with nanofiber structures and vaccination-mediated E. G7-OVA lymphoma immunotherapy. (A) Peptide conjugates chemically coupled with antigen epitopes were mixed in water to induce the spontaneous supramolecular co-assembly of nanofibrious hydrogel. (B) Subcutaneous vaccination of peptide hydrogel vaccines. Vaccines were uptaken by host DCs, processed and presented to naïve T cells, which differentiated into CD8 T and CD4 T helper cells. Effector CD8 cytotoxic T cells would capture and eradicate tumor cells along with the secretion of interferon-γ (IFN-γ). (C) The activation of MyD88-dependent NF-κB signaling pathway in DCs.
